Organism: Homo sapiens
Category: Drug Action

Compounds and other labels in the diagram
Bimatoprost

Pathway: Bimatoprost Drug Metabolism Action Pathway (PW145006)